lpoB, OM lipoprotein stimulator of MrcB transpeptidase (Escherichia coli K-12)
============================================================

Lipid-related gene in the LIPID MAPS Proteome Database (LMP007664). Gene ID 948536. UniProt P0AB38.

Synonyms: ECK1091; JW5157; ycfM
Summary: First 19 aa are a type II signal peptide. [More information is available at EcoGene: EG13431].
Disruption Phenotype: Mutant shows sensitivity to many beta- lactams. Absence of both LpoA and LpoB leads to a decrease in peptide cross-linking and to cell lysis. {ECO:0000269 PubMed:21183073, ECO:0000269 PubMed:21183074}.
Function: Regulator of peptidoglycan synthesis that is essential for the function of penicillin-binding protein 1B (PBP1b). Stimulates transpeptidase and transglycosylase activities of PBP1b in vitro. May also contribute to outer membrane constriction during cell division, in complex with PBP1b. {ECO:0000269 PubMed:21183073, ECO:0000269 PubMed:21183074}.
Similarity: Belongs to the LpoB family. {ECO:0000305}.
Subcellular Location: Cell outer membrane {ECO:0000269 PubMed:21183073, ECO:0000269 PubMed:21183074}; Lipid- anchor {ECO:0000269 PubMed:21183073, ECO:0000269 PubMed:21183074}; Periplasmic side {ECO:0000269 PubMed:21183073, ECO:0000269 PubMed:21183074}. Note=Localizes to the divisome and to the lateral wall.
Subunit: Interacts with PBP1b. {ECO:0000269 PubMed:21183073, ECO:0000269 PubMed:21183074}.
GO function: enzyme binding (IPI); enzyme regulator activity (IDA)
GO process: peptidoglycan biosynthetic process (IDA); regulation of catalytic activity (IDA); regulation of cell shape (IEA)
GO component: cell outer membrane (IDA); periplasmic side of cell outer membrane (IDA)
Domains: LpoB